Organism: Homo sapiens
Source: CollecTRI2
Regulator class: DNA-binding transcription factor
Content: signed links from curated resources and from text mining of abstracts (ExTRI2); counts in brackets are statements of an increase or a decrease

Activated targets (3):
- RPE65 (retinoid isomerohydrolase RPE65): ExTRI2 (3 up, 0 down); PMID 16714237
- TAS1R1 (taste 1 receptor member 1): ExTRI2; PMID 16714237
- NR2C1 (nuclear receptor subfamily 2 group C member 1): ExTRI2; PMID 16714237

Regulator: ZNF492 (zinc finger protein 492)
